Curated chemical-gene interactions, Comparative Toxicogenomics Database
Organism: Danio rerio

The compound results in increased expression of mRNA:
- tp53 (PMID 22560901)

Effects on cell and tissue processes:
- the compound results in increased apoptotic process, in Embryo, Nonmammalian (PMID 22560901)

Compound: Camptothecin (MeSH D002166)
